MALITSKY_ATR1_DN
Arabidopsis thaliana, PlantGSEA

Down-regulated genes in atR1-like cleadc (Table S4 PubmedID:18829985)

Collection: Literature

Genes (30):
ADT1, AK-HSDH I, AK-HSDH II, AK3, ASN2, ASP5, AST91, AT1G03400, AT1G14810, AT5G14590, CARAB-AK-LYS, CYP71A13, MAM1, MOT1, MYB28, MYB29, MYB76, NIT1, NIT2, PAD3, POP2, SHM2, SHM3, SKL2, SOX,
SULTR3;1, TAT3, THY-1, THY-2, YUC1
